HTR2A
Organism: Homo sapiens
Identifier: P28223
Protein name: 5-hydroxytryptamine receptor 2A

Regulation collected from pathway and interaction resources:
- TPH1 (Tryptophan 5-hydroxylase 1) activates HTR2A [CellTalkDB, Fantom5, HPMR, Wang, iTALK; PMID 32196115, 10953292]
- DLG4 (MAGUK scaffold protein DLG4) activates HTR2A [HPRD, Wang; PMID 12682061]
- JAK2 (Tyrosine-protein kinase JAK2) acts on HTR2A [HPRD, PhosphoPoint; PMID 9169451]
- NTRK3 (NT-3 growth factor receptor) acts on HTR2A [HPRD, PhosphoPoint; PMID 16537434]
- PON2 (Serum paraoxonase/arylesterase 2) acts on HTR2A [CellTalkDB, Cellinker, EMBRACE, Fantom5, HPRD, Ramilowski2015, iTALK; PMID 16537434]
- RPS6KA3 (Ribosomal protein S6 kinase alpha-3) acts on HTR2A [HPRD, PhosphoPoint; PMID 16537434]
- SLC18A1+TPH1 complex acts on HTR2A [CellChatDB, CellPhoneDB; PMID 23328530]
- SLC18A1+TPH2 complex acts on HTR2A [CellChatDB, CellPhoneDB; PMID 23328530]
- SLC18A2+TPH1 complex acts on HTR2A [CellChatDB, CellPhoneDB; PMID 23328530]
- SLC18A2+TPH2 complex acts on HTR2A [CellChatDB, CellPhoneDB; PMID 23328530]
- SLC6A4+TPH1 complex acts on HTR2A [CellChatDB, CellPhoneDB; PMID 23328530]
- SLC6A4+TPH2 complex acts on HTR2A [CellChatDB, CellPhoneDB; PMID 23328530]
- Signalling regulators without a cited paper, each acts on HTR2A: CXCL13 [Fantom5, STRING, iTALK]; DDC [CellChatDB, CellPhoneDB]
- NR3C1 (Glucocorticoid receptor) induces transcription of HTR2A [ExTRI, GEREDB, NTNU.Curated; PMID 11174015, 20941551, 7476030]
- 1150 acts on HTR2A [Guide2Pharma; PMID 15322733, 2233697, 8114677]
- 5202 acts on HTR2A [Guide2Pharma; PMID 8534270]
- Binding partners, no direction known: GRM2 [DIP, IntAct; PMID 18297054]; HTR2C [HINT, IntAct; PMID 28258217, 30157263]; MPDZ [DOMINO, SPIKE; PMID 11150294]

Intercellular roles and location: adhesion, cell adhesion, cell surface, extracellular, intracellular, plasma membrane, plasma membrane transmembrane, receptor, transmembrane